RPS5 (Homo sapiens): relations recorded in Comparative Toxicogenomics Database
This database curates links between chemicals and genes. Its gene-to-gene pairs are inferred by rule, often only because both genes are linked to the same chemical, so the cited papers may not show a direct effect.

RPS5 has its expression controlled by FGF2 [PMID 37664457].
RPS5 has its state changed by AQP7 [PMID 11972053, 32406909]; AQP9 [PMID 11972053, 19341753, 32406909]; AS3MT [PMID 28537708, 32406909]; CTSL [PMID 23968587, 32406909]; GSTO1 [PMID 16930657, 32406909]; OGA; PNP [PMID 12928150, 19248796, 32406909]; SLCO1B1 [PMID 16479312, 32406909].
RPS5 is affected by 2-amino-14,16-dimethyloctadecan-3-ol [PMID 32044396]; Bisphenol B [PMID 34186270]; FR900359 [PMID 37730182]; Mercury [PMID 16823088]; all-trans-retinoic acid [PMID 33167477]; antimycin A [PMID 33512557]; arsenite(3-) [PMID 32406909]; artenimol; azoxystrobin [PMID 33512557]; bisphenol A [PMID 21786754, 30903817, 34186270, 37567409]; chloropicrin [PMID 26352163]; cisplatin [PMID 27594783]; copper(II) oxide [PMID 25470785]; deguelin [PMID 33512557]; diazinon [PMID 22964155]; disodium selenite [PMID 18175754]; enzyme inhibitor [PMID 23301498]; fenpyroximate [PMID 33512557]; folic acid [PMID 16898872]; ivermectin [PMID 32959892]; perfluorooctane-1-sulfonic acid [PMID 27153767]; picoxystrobin [PMID 33512557]; pyrimidifen [PMID 33512557]; ribonucleotide; rotenone [PMID 33512557].
RPS5 is affected by sodium arsenite [PMID 30528433]; sunitinib [PMID 31533062]; tebufenpyrad [PMID 33512557].
RPS5 is in a complex with G3BP1.